Regulated operon: ywqA
Species: Bacillus subtilis 168
Database: DBTBS 4.1

Genes
Genes Synonyms Direction Genome position Function COG ID
ywqA
+ 3735449..3738217 COG0553KL

Operon evidence: Genome analysis; downstream genes are on the opposite strand
Reference: Presecan E, et al. (1997), Genbank Z83337

Promoters

No Data

Terminator

Terminator sequence Absolute position Position from stop codon Free energy [kcal/mol] Downstream of
AAAAAGCTGGCTCTAAAAGAGCCAGCTTTTTTCCGTTCATA
     >>>>>>>>>   <<<<<<<<<
3738232..3738252
15..35
-17.9
ywqA
